Type: synthetic organic

Targets:
1. δ receptor [OPRD1] (antagonist; pIC50 5.2; human; PMID 30707578)
2. κ receptor [OPRK1] (antagonist, selective; pIC50 9.1; human; PMID 30707578)
3. μ receptor [OPRM1] (antagonist; pIC50 7.0; human; PMID 30707578)

Ligand: navacaprant